A lipid-related gene of Caenorhabditis elegans (LIPID MAPS Proteome Database).

Catalytic Activity: UDP-N-acetyl-D-glucosamine + peptide = UDP + N-acetyl-beta-D-glucosaminyl-peptide.
Function: Addition of nucleotide-activated sugars directly onto the polypeptide through O-glycosidic linkage with the hydroxyl of serine or threonine.
Pathway: Protein modification; protein glycosylation.
Similarity: Belongs to the glycosyltransferase 41 family. O-GlcNAc transferase subfamily.
Similarity: Contains 13 TPR repeats. {ECO:0000255 PROSITE- ProRule:PRU00339}.
Subcellular Location: Nucleus . Cytoplasm, perinuclear region .
GO function: protein N-acetylglucosaminyltransferase activity (IMP); protein serine/threonine phosphatase activity (IMP)
GO process: dauer larval development (IGI); energy reserve metabolic process (IMP); glycogen metabolic process (IMP); lipid storage (IMP); protein dephosphorylation (IMP); protein O-linked glycosylation (IMP); reproduction (IMP); UDP-N-acetylglucosamine biosynthetic process (ISS)
GO component: nucleus (IDA); perinuclear region of cytoplasm (IDA)
Domains: O-GlcNAc transferase, C-terminal; Tetratricopeptide TPR1; Tetratricopeptide repeat; Tetratricopeptide repeat-containing domain; Tetratricopeptide-like helical domain

Together, these records describe ogt-1, Protein OGT-1 (Caenorhabditis elegans).